An enzyme class
Reactions measured:
- ATP + N-Ribosylnicotinamide <-> ADP + Nicotinamide nucleotide

EC 2.7.1.22, ribosylnicotinamide kinase (SABIO-RK enzyme)
Other names: ATP:N-ribosylnicotinamide 5'-phosphotransferase; ribosylnicotinamide kinase (phosphorylating)
Class: Transferases > Transferring phosphorous-containing groups > Phosphotransferases with an alcohol group as acceptor